veratraldehyde
Danio rerio, Comparative Toxicogenomics Database, MeSH C427725

Effects on cell and tissue processes:
- [[Cadmium co-treated with [Polypropylenes results in increased abundance of Microplastics]] affects metabolic process] which results in decreased abundance of veratraldehyde, in Intestines (PMID 39288879)
- [[Cadmium co-treated with [Polyvinyl Chloride results in increased abundance of Microplastics]] affects metabolic process] which results in decreased abundance of veratraldehyde, in Intestines (PMID 39288879)
- [[Polypropylenes results in increased abundance of Microplastics] which affects metabolic process] which results in decreased abundance of veratraldehyde, in Intestines (PMID 39288879)
